Reaction: CTP + H(+) + tRNA with a 3' cytidine = diphosphate + tRNA with a 3' CC end
Mass and charge balanced.
Compounds:
- CTP (MNXM1103718; chebi:37563), C9H12N3O14P3, charge -4, SMILES NC1=NC(=O)N([C@@H]2O[C@H](COP(=O)([O-])OP(=O)([O-])OP(=O)([O-])[O-])[C@@H](O)[C@H]2O)C=C1
- H(+) (MNXM1; mnx:PROTON), H, charge 1, SMILES [H+]
- tRNA with a 3' cytidine (MNXM728035; chebi:82203), C19H29N3O17P2*2, charge 0, SMILES [*][C@@H]1O[C@H](CO)[C@@H](OP(=O)(O)OC[C@H]2O[C@@H]([*])[C@H](O)[C@@H]2OP(=O)(O)OC[C@H]2O[C@@H](N3C=CC(N)=NC3=O)[C@H](O)[C@@H]2O)[C@H]1O
- diphosphate (MNXM11; chebi:33019), HO7P2, charge -3, SMILES [H]OP(=O)([O-])OP(=O)([O-])[O-]
- tRNA with a 3' CC end (MNXM728027; chebi:82205), C28H41N6O24P3*2, charge 0, SMILES [*][C@@H]1O[C@H](CO)[C@@H](OP(=O)(O)OC[C@H]2O[C@@H]([*])[C@H](O)[C@@H]2OP(=O)(O)OC[C@H]2O[C@@H](N3C=CC(N)=NC3=O)[C@H](O)[C@@H]2OP(=O)(O)OC[C@H]2O[C@@H](N3C=CC(N)=NC3=O)[C@H](O)[C@@H]2O)[C@H]1O

The same reaction in each source database:
- KEGG: tRNA with a 3' cytidine + CTP <=> tRNA with a 3' CC end + Diphosphate

Names: CTP:tRNA cytidylyltransferase; CCA tRNA nucleotidyltransferase
EC numbers: 2.7.7.72 (CCA tRNA nucleotidyltransferase)
Source identifiers: KEGG R09384
MetaNetX MNXR112812
